EC 2.7.1.19: phosphoribulokinase (BRENDA) (part 1 of 3)
Reaction: ATP + D-ribulose 5-phosphate = ADP + D-ribulose 1,5-bisphosphate
Class: Transferases > Transferring phosphorus-containing groups > Phosphotransferases with an alcohol group as acceptor
Synonyms: 5-phosphoribulose kinase, glyceraldehyde-3-phosphate dehydrogenase/CP12/phosphoribulokinase, kinase, phosphoribulo- (phosphorylating), phosphopentokinase, phosphoribulokinase, PKK, Prk, PRuK, ribulose 5-phosphate kinase, ribulose phosphate kinase, ribulose-5-phosphate kinase
BRENDA pathways: photosynthesis
KEGG pathways: Carbon fixation in photosynthetic organisms; Microbial metabolism in diverse environments
MetaCyc pathways: Calvin-Benson-Bassham cycle; Rubisco shunt

Protein in Cereibacter sphaeroides: studied in [Tabita 1980, Harrison 1998, Runquist 1996, Roberts 1995, Miziorko 2000, Runquist 1999, Runquist 2001, Runquist 1998, Runquist 2006]
Reaction and mechanism in Cereibacter sphaeroides: ATP + D-ribulose 5-phosphate = ADP + D-ribulose 1,5-bisphosphate (mechanism) [Miziorko 2000]
Natural substrates and products in Cereibacter sphaeroides: D-ribulose 5-phosphate + ATP -> D-ribulose 1,5-diphosphate + ADP [Tabita 1980]
Substrates and products in Cereibacter sphaeroides: D-ribulose 5-phosphate + ATP -> D-ribulose 1,5-diphosphate + ADP [Runquist 1996, Miziorko 2000, Runquist 1999, Runquist 2001, Runquist 1998, Runquist 2006]; D-ribulose 5-phosphate + trinitrophenyl-ATP -> D-ribulose 1,5-diphosphate + trinitrophenyl-ADP (spectroscopically active ATP-analog) [Runquist 1996, Runquist 1999]; D-ribulose 5-phosphate + trinitrophenyl-ATP -> D-ribulose 1,5-diphosphate + trinitrophenyl-ADP [Runquist 1998]
Cofactors in Cereibacter sphaeroides: ATP [Runquist 2006]
Activators (+) in Cereibacter sphaeroides: NADH (0.6 mM) [Tabita 1980]; NADH (allosteric activator) [Runquist 1996]; NADH [Miziorko 2000]
Inhibitors (-) in Cereibacter sphaeroides: AMP [Miziorko 2000]; 6-phospho-D-gluconate (competitive with respect to D-ribulose 5-phosphate) [Runquist 1999]; pyridoxal 5'-phosphate (inactivation is protected by ATP in combination with NADH) [Runquist 1999]; 6-phospho-D-gluconate [Runquist 2001]; 6-phosphogluconate (competitive inhibitor, 78% residual activity at 1 mM) [Runquist 2006]; diethyl dicarbonate (27% residual activity at 0.04 mM) [Runquist 2006]
Ki in Cereibacter sphaeroides: 0.222 mM for 6-phospho-D-gluconate (wild-type enzyme, pH 8, 30°C) [Runquist 1999]; 0.415 mM for 6-phospho-D-gluconate (R168Q mutant, pH 8, 30°C) [Runquist 1999]; 1.15 mM for 6-phospho-D-gluconate (R173Q mutant, pH 8, 30°C) [Runquist 1999]; 2.81 mM for 6-phospho-D-gluconate (H45N mutant, pH 8, 30°C) [Runquist 1999]; 11 mM for 6-phospho-D-gluconate (K165M mutant, pH 8, 30°C) [Runquist 1999]; 19.8 mM for 6-phospho-D-gluconate (R49Q mutant, pH 8, 30°C) [Runquist 1999]; 0.2 mM for 6-phospho-D-gluconate (T18A mutant, pH 8, 30°C) [Runquist 2001]; 0.22 mM for 6-phospho-D-gluconate (wild-type enzyme and S19A mutant, pH 8, 30°C) [Runquist 2001]
KM in Cereibacter sphaeroides: 0.096 mM for D-ribulose 5-phosphate (wild-type enzyme, pH 8, 30°C) [Runquist 1999, Runquist 2001, Runquist 1998]; 10.3 mM for D-ribulose 5-phosphate (K165M mutant, pH 8, 30°C) [Runquist 1999]; 11 mM for D-ribulose 5-phosphate (K165C mutant, pH 8, 30°C) [Runquist 1999]; 0.586 mM for D-ribulose 5-phosphate (S14A mutant, pH 8, 30°C) [Runquist 2001]; 0.662 mM for D-ribulose 5-phosphate (T20A mutant, pH 8, 30°C) [Runquist 2001]; 3.16 mM for D-ribulose 5-phosphate (S19A mutant, pH 8, 30°C) [Runquist 2001]; 4.5 mM for D-ribulose 5-phosphate (T18A mutant, pH 8, 30°C) [Runquist 2001]; 0.048 mM for D-ribulose 5-phosphate (R186Q mutant, pH 8, 30°C) [Runquist 1998]; 0.55 mM for D-ribulose 5-phosphate (R187Q mutant, pH 8, 30°C) [Runquist 1998]; 4.6 mM for D-ribulose 5-phosphate (R168Q mutant, pH 8, 30°C) [Runquist 1998]; 10.5 mM for D-ribulose 5-phosphate (R173Q mutant, pH 8, 30°C) [Runquist 1998]; 0.1 mM for D-ribulose 5-phosphate (wild type enzyme, at 30°C, in 100 mM Tris-HCl (pH 8.2) containing 10 mM MgCl2, 0.5 mM dithiothreitol, 5 mM ATP, 0.2 mM phosphoenolpyruvate, 0.2 mM NADH, 2 units of pyruvate kinase, 2 units of lactic dehydrogenase, and 1 mM D-ribulose 5-phosphate) [Runquist 2006]; 0.78 mM for D-ribulose 5-phosphate (mutant enzyme H100A, at 30°C, in 100 mM Tris-HCl (pH 8.2) containing 10 mM MgCl2, 0.5 mM dithiothreitol, 5 mM ATP, 0.2 mM phosphoenolpyruvate, 0.2 mM NADH, 2 units of pyruvate kinase, 2 units of lactic dehydrogenase, and 1 mM D-ribulose 5-phosphate) [Runquist 2006]; 1.35 mM for D-ribulose 5-phosphate (mutant enzyme H100Q, at 30°C, in 100 mM Tris-HCl (pH 8.2) containing 10 mM MgCl2, 0.5 mM dithiothreitol, 5 mM ATP, 0.2 mM phosphoenolpyruvate, 0.2 mM NADH, 2 units of pyruvate kinase, 2 units of lactic dehydrogenase, and 1 mM D-ribulose 5-phosphate) [Runquist 2006]; 1.37 mM for D-ribulose 5-phosphate (mutant enzyme H100N, at 30°C, in 100 mM Tris-HCl (pH 8.2) containing 10 mM MgCl2, 0.5 mM dithiothreitol, 5 mM ATP, 0.2 mM phosphoenolpyruvate, 0.2 mM NADH, 2 units of pyruvate kinase, 2 units of lactic dehydrogenase, and 1 mM D-ribulose 5-phosphate) [Runquist 2006]; 4 mM for D-ribulose 5-phosphate (mutant enzyme Y98L, at 30°C, in 100 mM Tris-HCl (pH 8.2) containing 10 mM MgCl2, 0.5 mM dithiothreitol, 5 mM ATP, 0.2 mM phosphoenolpyruvate, 0.2 mM NADH, 2 units of pyruvate kinase, 2 units of lactic dehydrogenase, and 1 mM D-ribulose 5-phosphate) [Runquist 2006]
Variants in Cereibacter sphaeroides: D169A (fully functional substrate binding sites) [Runquist 1996]; D42A (fully functional substrate binding sites) [Runquist 1996]; overview [Miziorko 2000]; K165C (reduced catalytic activity) [Runquist 1999]; K165M (reduced catalytic activity, insensitive to inactivation by pyridoxal 5'-phosphate) [Runquist 1999]; K53M (sensitive to inactivation by pyridoxal 5'-phosphate) [Runquist 1999]; S14A (decreased Vmax by 40fold) [Runquist 2001]; S19A (ability to form complexes with Mg-ATP2-, decreased Vmax, increased Km for D-ribulose 5-phosphate) [Runquist 2001]; T18A (ability to form complexes with Mg-ATP2-, increased Km for D-ribulose 5-phosphate, decreased Vmax) [Runquist 2001]; T20A (ability to form complexes with Mg-ATP2-) [Runquist 2001]; R168Q (300fold decrease in catalytic efficiency, 50fold increased Km for D-ribulose 5-phosphate) [Runquist 1998]; R173Q (100fold increased Km for D-ribulose 5-phosphate) [Runquist 1998]; R186Q (decreased Km for D-ribulose 5-phosphate) [Runquist 1998]; R187Q (increased Km for D-ribulose 5-phosphate) [Runquist 1998]; H100A (reduced activity) [Runquist 2006]; H100N (reduced activity) [Runquist 2006]; H100Q (reduced activity) [Runquist 2006]; H45N (similar to wild type enzyme) [Runquist 2006]; Y98L (reduced activity) [Runquist 2006]
Subunits in Cereibacter sphaeroides: octamer [Harrison 1998]; overview [Miziorko 2000]; octamer (crosslinking studies and crystallographic data) [Miziorko 2000]; octamer (8 *32000, SDS-PAGE) [Runquist 2001]
Molecular weight in Cereibacter sphaeroides: 250000 Da (native enzyme) [Runquist 2001]
Temperature optimum in Cereibacter sphaeroides: 30 °C (assay at) [Runquist 1996, Runquist 1999]
Crystal structure in Cereibacter sphaeroides: sitting drop vapor diffusion method with NH4H2PO4 as precipitating agent [Roberts 1995]
Cloning in Cereibacter sphaeroides: wild-type and mutants [Runquist 1999, Runquist 1998]; expressed in Escherichia coli strain BL21(DE3) [Runquist 2006]
Purification in Cereibacter sphaeroides: wild-type and mutant enzymes [Runquist 1999]; Q Sepharose chromatography [Runquist 2006]
Names used in Cereibacter sphaeroides: Prk [Runquist 2006]

Protein in Chlamydomonas reinhardtii: studied in [Roesler 1990, Miziorko 2000, Mouche 2002, Lebreton 2003, Erales 2008]; WM3- [Avilan 2000]; Chlamydomonas reinhardtii-A; Chlamydomonas reinhardtii-B [Maberly 2009]; CHLRE_12g554800v5 (A8IYP4) [Avilan 2012]; PRKA (P19824) [Gurrieri 2019]
Reaction and mechanism in Chlamydomonas reinhardtii: ATP + D-ribulose 5-phosphate = ADP + D-ribulose 1,5-bisphosphate (mechanism) [Miziorko 2000]
Natural substrates and products in Chlamydomonas reinhardtii: D-ribulose 5-phosphate + ATP -> D-ribulose 1,5-diphosphate + ADP [Roesler 1990]; D-ribulose 5-phosphate + ATP -> D-ribulose 1,5-diphosphate + ADP (interaction with glyceraldehydes-3-phosphate may play a role in regulation of calvin cycle) [Avilan 2000]; ATP + D-ribulose 5-phosphate -> ADP + D-ribulose 1,5-bisphosphate (part of the Calvin cycle (reductive pentose phosphate pathway), involved in CO2 fixation in photosynthetic organisms) [Lebreton 2003]; association between binding protein CP12 and phosphoribulokinase (EC 2.7.1.19), glyceraldehyde 3-phosphate dehydrogenase (EC 1.2.1.13) and aldolase. The dissociation constant between CP12 and fructose 1,6-bisphosphate (EC 4.1.2.13) aldolase is 0.00048 mM and thus corroborates an interaction between CP12 and aldolase. The dissociation constant between aldolase and the phosphoribulokinase/lyceraldehyde 3-phosphate dehydrogenase/CP12 complex is 55 mM [Erales 2008]; ATP + D-ribulose 5-phosphate -> ADP + D-ribulose 1,5-bisphosphate (phosphoribulokinase (PRK) is an essential enzyme of the Calvin-Benson-Bassham cycle in photosynthesis) [Gurrieri 2019]
Substrates and products in Chlamydomonas reinhardtii: D-ribulose 5-phosphate + ATP -> D-ribulose 1,5-diphosphate + ADP [Miziorko 2000]; ATP + D-ribulose 5-phosphate -> ADP + D-ribulose 1,5-bisphosphate [Lebreton 2003, Maberly 2009, Avilan 2012]
Activators (+) in Chlamydomonas reinhardtii: thioredoxin (mechanism and activation kinetics) [Avilan 2000]; dithiothreitol (reduced form) [Lebreton 2003]; thioredoxin (reduced form, regulates activity via reversible reduction) [Lebreton 2003]
Inhibitors (-) in Chlamydomonas reinhardtii: cystine (oxidized form, inhibition almost completely reversible by addition of reduced dithiothreitol) [Lebreton 2003]; glutathione (oxidized form, inhibition almost completely reversible by addition of reduced dithiothreitol) [Lebreton 2003]; chloroplast protein 12 [Maberly 2009]
KM in Chlamydomonas reinhardtii: 0.056 mM for D-ribulose 5-phosphate (pH 7.8, 25°C) [Roesler 1990]; 0.062 mM for ATP (pH 7.8, 25°C) [Roesler 1990]
Specific activity in Chlamydomonas reinhardtii: 410 µmol/min/mg [Roesler 1990]; 1.831 µmol/min/mg (crude extract) [Maberly 2009]; 3.895 µmol/min/mg (crude extract) [Maberly 2009]
Function in Chlamydomonas reinhardtii: metabolism (Calvin cycle enzyme) [Maberly 2009]; physiological function (the enzyme strengthens the interaction between glyceraldehyde-3-phosphate dehydrogenase and chloroplast protein 12 within the supra-molecular complex) [Avilan 2012]
Expression in Chlamydomonas reinhardtii: the enzyme is not influenced by NADPH [Maberly 2009]; up-regulated (the enzyme is strongly upregulated by dithiothreitol) [Maberly 2009]
Localisation in Chlamydomonas reinhardtii: chloroplast [Avilan 2000, Gurrieri 2019]
Variants in Chlamydomonas reinhardtii: overview [Miziorko 2000]
Subunits in Chlamydomonas reinhardtii: x * 38500, calculated from sequence of cDNA, SDS-PAGE [Roesler 1990]; dimer [Miziorko 2000, Avilan 2012]; enzyme is part of a multienzymatic complex with glyeraldehyde-3-phosphate [Mouche 2002]; multimer (glyceraldehyde-3-phosphate dehydrogenase/CP12/phosphoribulokinase complex, native form of enzyme) [Lebreton 2003]; homodimer [Gurrieri 2019]
Molecular weight in Chlamydomonas reinhardtii: 38500 Da (x * 38500, calculated from sequence of cDNA, SDS-PAGE) [Roesler 1990]
pI in Chlamydomonas reinhardtii: 5.75 (calculated from amino acid sequence) [Roesler 1990]
Storage in Chlamydomonas reinhardtii: -80°C, 100 mM Tris buffer, pH 8.0, 0.5 mM dithiothreitol, 10% v/v glycerol [Roesler 1990]
Crystal structure in Chlamydomonas reinhardtii: sitting drop vapor-diffusion method at 20°C [Gurrieri 2019]
Cloning in Chlamydomonas reinhardtii: expressed in Escherichia coli Rosetta BL21(DE3) cells [Avilan 2012]; expression in Escherichia coli BL21(DE3) strain [Gurrieri 2019]
Purification in Chlamydomonas reinhardtii: homogeneity [Roesler 1990]; glyceraldehyde-3-phosphate dehydrogenase/CP12/phosphoribulokinase complex [Lebreton 2003]
Names used in Chlamydomonas reinhardtii: glyceraldehyde-3-phosphate dehydrogenase/CP12/phosphoribulokinase (glyceraldehyde-3-phosphate dehydrogenase and phosphoribulokinase form a supramolecular complex with the regulatory peptide CP12, both enzyme activities strongly dependent on complex formation) [Lebreton 2003]; phosphoribulokinase [Maberly 2009]; Prk [Maberly 2009, Avilan 2012]; CrPRK [Gurrieri 2019]

Protein in Spinacia oleracea: spinach [Hurwitz 1956, Porter 1986, Slabas 1976, Lavergne 1973, Krieger 1987, Hirasawa 1998]; studied in [Geck 2000, Miziorko 2000]; P09559 [Michels 2005]
Natural substrates and products in Spinacia oleracea: D-ribulose 5-phosphate + ATP -> D-ribulose 1,5-diphosphate + ADP [Hurwitz 1956, Porter 1986, Slabas 1976, Lavergne 1973]; ATP + D-ribulose 5-phosphate -> ADP + D-ribulose 1,5-bisphosphate (part of the Calvin cycle (reductive pentose phosphate pathway), involved in CO2 fixation in photosynthetic organisms) [Michels 2005]
Substrates and products in Spinacia oleracea: no activity with fructose 6-phosphate [Hurwitz 1956]; D-ribulose 5-phosphate + ATP -> D-ribulose 1,5-diphosphate + ADP [Miziorko 2000]; ATP + D-ribulose 5-phosphate -> ADP + D-ribulose 1,5-bisphosphate [Michels 2005]
Metals and ions in Spinacia oleracea: Ca2+ (can partially replace Mg2+) [Hurwitz 1956]; Co2+ (can partially replace Mg2+) [Hurwitz 1956]; EDTA (activation) [Hurwitz 1956]; Mg2+ (required) [Hurwitz 1956]; Mn2+ (can partially replace Mg2+) [Hurwitz 1956]
Activators (+) in Spinacia oleracea: 2-mercaptoethanol (above 2 mM) [Geck 2000]; dithiothreitol (above 0.5 mM) [Geck 2000]; reduced glutathione (above 5 mM) [Geck 2000]; thioredoxin (thioredoxinm is more efficient than thioredoxin f) [Geck 2000]; thioredoxin (reduced form, regulates activity via reversible reduction, probably not relevant in vivo) [Michels 2005]
Inhibitors (-) in Spinacia oleracea: Hg2+ [Hurwitz 1956]; p-chloromercuribenzoate [Hurwitz 1956]; DL-glyceraldehyde (non competitive, 10 mM) [Slabas 1976]; iodoacetate [Krieger 1987]
Ki in Spinacia oleracea: 19-20 mM for DL-glyceraldehyde (pH 7.9, 20°C) [Slabas 1976]
KM in Spinacia oleracea: 0.222 mM for D-ribulose 5-phosphate (pH 7.9, 20°C) [Slabas 1976]; 0.625 mM for ATP (pH 7.9, 20°C) [Slabas 1976]
Specific activity in Spinacia oleracea: 310 µmol/min/mg [Hurwitz 1956]; 410 µmol/min/mg (buffer containing fresh dithiothreitol) [Porter 1986]
Localisation in Spinacia oleracea: chloroplast [Hirasawa 1998, Geck 2000, Michels 2005]
Source tissue in Spinacia oleracea: leaf [Hurwitz 1956, Porter 1986, Slabas 1976, Lavergne 1973, Krieger 1987, Michels 2005]
Variants in Spinacia oleracea: C16S/C244S/C250S (triple mutant with altered oxidation-reduction midpoint potential as wild-type enzyme) [Hirasawa 1998]; C244S/C250S (double mutant with same oxidation-reduction midpoint potential as wild-type enzyme) [Hirasawa 1998]
Subunits in Spinacia oleracea: dimer (2 * 44000, SDS-PAGE) [Porter 1986]; dimer [Miziorko 2000]
Molecular weight in Spinacia oleracea: 44000 Da (2 * 44000, SDS-PAGE) [Porter 1986]; 90000 Da (non-denaturing gel electrophoresis) [Porter 1986]; 48000 Da (SDS-PAGE) [Lavergne 1973]
pH optimum in Spinacia oleracea: 7.9 [Hurwitz 1956]
pH range in Spinacia oleracea: 7-8.2 (less than 50% of maximal activity above and below) [Hurwitz 1956]
Stability in Spinacia oleracea: unstable to repeated freezing/thawing [Hurwitz 1956]
Storage in Spinacia oleracea: -10°C, stable [Hurwitz 1956]; -80°C, N2-atmosphere, 50 mM bicine-KOH, 10 mM potassium phosphate, 10 mM dithiothreitol, 1 mM EDTA, 10% v/v glycerol, 2 months [Porter 1986]
Purification in Spinacia oleracea: 95% pure [Porter 1986]; 230fold [Lavergne 1973]; from chloroplasts [Michels 2005]

Protein in Cupriavidus necator: basonym Alcaligenes eutrophus [Siebert 1984, Siebert 1981]; studied in [Abdelal 1974a, Abdelal 1974b, Miziorko 2000]
Natural substrates and products in Cupriavidus necator: D-ribulose 5-phosphate + ATP -> D-ribulose 1,5-diphosphate + ADP [Siebert 1984, Siebert 1981, Abdelal 1974a, Abdelal 1974b]
Substrates and products in Cupriavidus necator: D-fructose 6-phosphate + ATP -> ? (3.6% of ribulose 5-phosphate activity) [Siebert 1981]; D-ribulose 5-phosphate + ATP -> D-ribulose 1,5-diphosphate + ADP (ATP can be substituted by UTP with reduced activity) [Siebert 1981]; D-ribulose 5-phosphate + ATP -> D-ribulose 1,5-diphosphate + ADP (ATP can be substituted by GTP with reduced activity) [Siebert 1981]; sedoheptulose 7-phosphate + ATP -> ? (2.5% of ribulose 5-phosphate activity) [Siebert 1981]; D-ribulose 5-phosphate + GTP -> D-ribulose 1,5-diphosphate + GDP [Miziorko 2000]; D-ribulose 5-phosphate + UTP -> D-ribulose 1,5-diphosphate + UDP [Miziorko 2000]
Cofactors in Cupriavidus necator: NADH (activation) [Siebert 1981, Abdelal 1974b]
Metals and ions in Cupriavidus necator: Ca2+ (can partially replace Mg2+) [Siebert 1981]; Co2+ (can partially replace Mg2+) [Siebert 1981]; Mg2+ (required) [Siebert 1981, Abdelal 1974b]; Mn2+ (can partially replace Mg2+) [Siebert 1981]; not activated by Ni2+ [Siebert 1981]; Mg2+ (Km: ca. 0.5 mM) [Abdelal 1974b]
Activators (+) in Cupriavidus necator: NADH (1 mM) [Abdelal 1974b]
Inhibitors (-) in Cupriavidus necator: AMP (50% inhibition at 0.08 mM) [Abdelal 1974b]; phosphoenolpyruvate [Abdelal 1974b]
KM in Cupriavidus necator: kinetics [Abdelal 1974b]
Specific activity in Cupriavidus necator: 7.59 µmol/min/mg [Siebert 1981]; 88.9 µmol/min/mg [Abdelal 1974b]
Subunits in Cupriavidus necator: octamer (8 * 33000, chemically identical subunits) [Siebert 1984]; octamer (8 * 33000, subunits of identical size, SDS-PAGE) [Siebert 1981]; overview [Miziorko 2000]; octamer [Miziorko 2000]
Molecular weight in Cupriavidus necator: 33000 Da (8 * 33000, chemically identical subunits) [Siebert 1984]; 33000 Da (8 * 33000, subunits of identical size, SDS-PAGE) [Siebert 1981]; 252000-256000 Da (sedimentation equilibrium centrifugation, gel filtration) [Siebert 1981]; 230000 Da (gel filtration) [Abdelal 1974a, Abdelal 1974b]; 237000 Da (sucrose density gradient centrifugation) [Abdelal 1974a]; 237000 Da [Abdelal 1974b]
pH optimum in Cupriavidus necator: 8.6 [Siebert 1981]; 9 [Abdelal 1974a, Abdelal 1974b]
pH range in Cupriavidus necator: 8.2 (50% of maximal activity) [Abdelal 1974b]
Storage in Cupriavidus necator: 0-4°C, no significant loss of activity after 1 month [Siebert 1981]; 4°C, 0.02 M triethanolamine-HCl buffer, pH 7.6, 0.5 mM EDTA, 0.5 mM dithiothreitol, 4 months [Abdelal 1974b]
Purification in Cupriavidus necator: homogeneity [Siebert 1981]; 286fold [Abdelal 1974b]

Protein in Arabidopsis thaliana: ecotype Columbia [Marri 2005a]; studied in [Marri 2005b, Marri 2009]; At1g32060 (P25697) (Columbia-0) [Elena Lopez-Calcagno 2017]; At1g32060 (P25697) [Yu 2020, Gurrieri 2019]
Natural substrates and products in Arabidopsis thaliana: ATP + D-ribulose 5-phosphate -> ADP + D-ribulose 1,5-bisphosphate (part of the Calvin cycle (reductive pentose phosphate pathway), involved in CO2 fixation in photosynthetic organisms) [Marri 2005b]; ATP + D-ribulose 5-phosphate -> ADP + D-ribulose 1,5-bisphosphate (phosphoribulokinase (PRK) is an essential enzyme of the Calvin-Benson-Bassham cycle in photosynthesis) [Yu 2020, Gurrieri 2019]
Substrates and products in Arabidopsis thaliana: ATP + D-ribulose 5-phosphate -> ADP + D-ribulose 1,5-bisphosphate [Marri 2005b]; ATP + D-ribulose 5-phosphate -> ADP + D-ribulose 1,5-bisphosphate (the ATP binding site is disrupted in the oxidized enzyme (PRK), whereas the D-ribulose 5-phosphate binding site is occupied by oxidized chloroplast protein CP12 in the glyceraldehyde-3-phosphate dehydrogenase/CP12/PRK complex) [Yu 2020]
Activators (+) in Arabidopsis thaliana: dithiothreitol (reduced form, required for full activity) [Marri 2005b]; thioredoxin (reduced form, regulates activity via reversible reduction) [Marri 2005b]
Inhibitors (-) in Arabidopsis thaliana: oxidizing agents inhibit enzyme activity [Marri 2005b]; regulatory protein CP12 (forming under oxidizing conditions a supramolecular complex (2 phosphoribulokinase dimers + 2 glyceraldehyde-3-phosphate dehydrogenase tetramers + 4 CP12 monomers)) [Marri 2009]
Function in Arabidopsis thaliana: metabolism (Calvin cycle enzyme) [Marri 2009]; malfunction (CP12 is a small, redox-sensitive protein. Arabidopsis CP12 mutants have reduced levels of phosphoribulokinase and impaired function of the Calvin-Benson cycle) [Elena Lopez-Calcagno 2017]; metabolism (phosphoribulokinase (PRK) is an essential enzyme of the Calvin-Benson-Bassham cycle in photosynthesis. The oxyphototrophic phosphoribulokinase (PRK) is redox-regulated and can be further regulated by reversible association with both glyceraldehyde-3-phosphate dehydrogenase (GAPDH) and oxidized chloroplast protein CP12. The resulting GAPDH/CP12/PRK complex is central in the regulation of the Calvin-Benson-Bassham cycle) [Yu 2020]
Localisation in Arabidopsis thaliana: chloroplast [Marri 2005b, Gurrieri 2019]
Source tissue in Arabidopsis thaliana: flower stalk (less expressed in flower, and little or not expressed in root and silique) [Marri 2005a]; leaf [Marri 2005a]
Subunits in Arabidopsis thaliana: dimer (isolated enzyme) [Marri 2005b]; multimer (glyceraldehyde-3-phosphate dehydrogenase/CP12/phosphoribulokinase complex, native form of enzyme with a molecular weight of 640000 Da) [Marri 2005b]; homodimer [Gurrieri 2019]
Molecular weight in Arabidopsis thaliana: 97000 Da (isolated enzyme, reduced form, gel filtration) [Marri 2005b]; 110000 Da (isolated enzyme, oxidized form, gel filtration) [Marri 2005b]; 640000 Da (glyceraldehyde-3-phosphate dehydrogenase/CP12/phosphoribulokinase complex, gel filtration) [Marri 2005b]
Crystal structure in Arabidopsis thaliana: sitting-drop vapor diffusion method at 18°C, crystal structure of the enzyme in complex with glyceraldehyde-3-phosphate dehydrogenase and chloroplast protein CP12 [Yu 2020]; sitting drop vapor-diffusion method at 20°C [Gurrieri 2019]
Cloning in Arabidopsis thaliana: expressed in Escherichia coli [Marri 2005b]; expression in Escherichia coli BL21 (DE3) [Yu 2020]; expression in Escherichia coli BL21(DE3) strain [Gurrieri 2019]
Names used in Arabidopsis thaliana: Prk [Marri 2005a, Elena Lopez-Calcagno 2017]; glyceraldehyde-3-phosphate dehydrogenase/CP12/phosphoribulokinase (glyceraldehyde-3-phosphate dehydrogenase and phosphoribulokinase form a supramolecular complex with the regulatory peptide CP12, both enzyme activities strongly dependent on complex formation) [Marri 2005b]; phosphoribulokinase [Marri 2009]; AT1G32060 [Elena Lopez-Calcagno 2017, Yu 2020]; AtPRK [Yu 2020, Gurrieri 2019]

Protein in Chlorogloeopsis fritschii: cyanobacterium [Marsden 1984]; studied in [Miziorko 2000]
Natural substrates and products in Chlorogloeopsis fritschii: D-ribulose 5-phosphate + ATP -> D-ribulose 1,5-diphosphate + ADP [Marsden 1984]
Substrates and products in Chlorogloeopsis fritschii: D-ribulose 5-phosphate + ATP -> D-ribulose 1,5-diphosphate + ADP [Miziorko 2000]
Cofactors in Chlorogloeopsis fritschii: NADH (no activation) [Marsden 1984]
Metals and ions in Chlorogloeopsis fritschii: Ca2+ (can partially replace Mg2+) [Marsden 1984]; Ca2+ (5 mM) [Marsden 1984]; Mg2+ (required) [Marsden 1984]; Mn2+ (can partially replace Mg2+) [Marsden 1984]; Mn2+ (5 mM) [Marsden 1984]
Activators (+) in Chlorogloeopsis fritschii: dithiothreitol (activation in semi-purified extracts) [Marsden 1984]; no activation by dithiothreitol [Marsden 1984]; not activated by NAD+, NADP+, NADPH, reduced glutathione [Marsden 1984]; reduced glutathione (activation in semi-purified extracts) [Marsden 1984]
Inhibitors (-) in Chlorogloeopsis fritschii: ADP (competitive, 1 mM) [Marsden 1984]; AMP (competitive, 1 mM) [Marsden 1984]; Ca2+ (200 mM) [Marsden 1984]; Co2+ (200 mM) [Marsden 1984]; L-aspartate (competitive, 1 mM) [Marsden 1984]; L-malate (competitive, 1 mM) [Marsden 1984]; Mn2+ (200 mM) [Marsden 1984]; phosphoenolpyruvate (competitive, 1 mM) [Marsden 1984]; AMP [Miziorko 2000]; phosphoenolpyruvate [Miziorko 2000]
Specific activity in Chlorogloeopsis fritschii: 14.24 µmol/min/mg [Marsden 1984]
Subunits in Chlorogloeopsis fritschii: hexamer (6 * 40000, SDS-PAGE) [Marsden 1984, Miziorko 2000]; overview [Miziorko 2000]
Molecular weight in Chlorogloeopsis fritschii: 40000 Da (6 * 40000, SDS-PAGE) [Marsden 1984, Miziorko 2000]; 230000 Da (gel filtration) [Marsden 1984]
pH optimum in Chlorogloeopsis fritschii: 8.6 [Marsden 1984]
Storage in Chlorogloeopsis fritschii: -20°C, no loss of activity for 4 weeks [Marsden 1984]

References:
[Hurwitz 1956] Hurwitz, J.; Weissbach, A.; Horecker, B.L.; Smyrniotis, B.L. Spinach phosphoribulokinase (1956), J. Biol. Chem., 218, 769-783.
[Roesler 1990] Roesler, K.R.; Ogren, W.L. Chlamydomonas reinhardtii phosphoribulokinase. Sequence, purification, and kinetics (1990), Plant Physiol., 93, 188-193.
[Porter 1986] Porter, M.A.; Milanez, S.; Stringer, C.D.; Hartman, F.C. Purification and characterization of ribulose-5-phosphate kinase from spinach (1986), Arch. Biochem. Biophys., 245, 14-23.
[Siebert 1984] Siebert, K.; Bowien, B. Evidence for an octameric structure of phosphoribulokinase from Alcaligenes eutrophus (1984), Biochim. Biophys. Acta, 787, 208-214.
[Siebert 1981] Siebert, K.; Schobert, P.; Bowien, B. Purification, some catalytic and molecular properties of phosphoribulokinase from Alcaligenes eutrophus (1981), Biochim. Biophys. Acta, 658, 35-44.
[Marsden 1984] Marsden, W.J.N.; Codd, G.A. Purification and molecular and catalytic properties of phosphoribulokinase from the cyanobacterium Chlorogloeopsis fritschii (1984), J. Gen. Microbiol., 130, 999-1006.
[Tabita 1980] Tabita, F.R. Pyridine nucleotide control and subunit structure of phosphoribulokinase from photosynthetic bacteria (1980), J. Bacteriol., 143, 1275-1280.
[Slabas 1976] Slabas, A.R.; Walker, D.A. Inhibition of spinach phosphoribulokinase by DL-glyceraldehyde (1976), Biochem. J., 153, 613-619.
[Abdelal 1974a] Abdelal, A.T.H.; Schlegel, H.G. Separation of phosphoribulokinase from enzymes of the calvin cycle in Hydrogenomonas eutropha H 16 (1974), Arch. Microbiol., 95, 139-143.
[Abdelal 1974b] Abdelal, A.T.H.; Schlegel, H.G. Purification and regulatory properties of phosphoribulokinase from Hydrogenomonas eutropha H 16 (1974), Biochem. J., 139, 481-489.
[Lavergne 1973] Lavergne, D.; Bismuth, E. Simultaneous purification of two kinases from spinach leaves (1973), Plant Sci. Lett., 1, 229-236.
[Krieger 1987] Krieger, T.J.; Miziorko, H.M. Spinach leaf ribulose-5-phosphate kinase: examination of sulfhydryls by chemical modification and spin-labeling (1987), Arch. Biochem. Biophys., 256, 362-371.
[Hirasawa 1998] Hirasawa, M.; Brandes, H.K.; Hartman, F.C.; Knaff, D.B. Oxidation-reduction properties of the regulatory site of spinach phosphoribulokinase (1998), Arch. Biochem. Biophys., 350, 127-131.
[Harrison 1998] Harrison, D.H.; Runquist, J.A.; Holub, A.; Miziorko, H.M. The crystal structure of phosphoribulokinase from Rhodobacter sphaeroides reveals a fold similar to that of adenylate kinase (1998), Biochemistry, 37, 5074-5085.
[Runquist 1996] Runquist, J.A.; Narasimhan, C.; Wolff, C.E.; Koteiche, H.A.; Miziorko, H.M. Rhodobacter sphaeroides phosphoribulokinase: binary and ternary complexes with nucleotide substrate analogs and effectors (1996), Biochemistry, 35, 15049-15056.
[Roberts 1995] Roberts, D.L.; Runquist, J.A.; Miziorko, H.M.; Kim, J.J. Crystallization and preliminary X-ray crystallographic analysis of phosphoribulokinase from Rhodobacter sphaeroides (1995), Protein Sci., 4, 2442-2443.
[Avilan 2000] Avilan, L.; Lebreton, S.; Gontero, B. Thioredoxin activation of phosphoribulokinase in a bi-enzyme complex from Chlamydomonas reinhardtii chloroplasts (2000), J. Biol. Chem., 275, 9447-9451.
[Geck 2000] Geck, M.K.; Hartman, F.C. Kinetic and mutational analyses of the regulation of phosphoribulokinase by thioredoxins (2000), J. Biol. Chem., 275, 18034-18039.
[Miziorko 2000] Miziorko, H.M. Phosphoribulokinase: current perspectives on the structure/function basis for regulation and catalysis (2000), Adv. Enzymol. Relat. Areas Mol. Biol., 74, 95-127.
[Mouche 2002] Mouche, F.; Gontero, B.; Callebaut, I.; Mornon, J.P.; Boisset, N. Striking conformational change suspected within the phosphoribulokinase dimer induced by interaction with GAPDH (2002), J. Biol. Chem., 277, 6743-6749.
[Runquist 1999] Runquist, J.A.; Harrison, D.H.T.; Miziorko, H.M. Rhodobacter sphaeroides phosphoribulokinase: identification of lysine-165 as a catalytic residue and evaluation of the contributions of invariant basic amino acids to ribulose 5-phosphate binding (1999), Biochemistry, 38, 13999-14005.
[Runquist 2001] Runquist, J.A.; Rios, S.E.; Vinarov, D.A.; Miziorko, H.M. Functional evaluation of serine/threonine residues in the P-loop of Rhodobacter sphaeroides phosphoribulokinase (2001), Biochemistry, 400, 14530-14537.
[Runquist 1998] Runquist, J.A.; Harrison, D.H.; Miziorko, H.M. Functional evaluation of invariant arginines situated in the mobile lid domain of phosphoribulokinase (1998), Biochemistry, 37, 1221-1226.
[Marri 2005a] Marri, L.; Sparla, F.; Pupillo, P.; Trost, P. Co-ordinated gene expression of photosynthetic glyceraldehyde-3-phosphate dehydrogenase, phosphoribulokinase, and CP12 in Arabidopsis thaliana (2005), J. Exp. Bot., 56, 73-80.
[Lebreton 2003] Lebreton, S.; Graciet, E.; Gontero, B. Modulation, via protein-protein interactions, of glyceraldehyde-3-phosphate dehydrogenase activity through redox phosphoribulokinase regulation (2003), J. Biol. Chem., 278, 12078-12084.
[Michels 2005] Michels, A.K.; Wedel, N.; Kroth, P.G. Diatom plastids possess a phosphoribulokinase with an altered regulation and no oxidative pentose phosphate pathway (2005), Plant Physiol., 137, 911-920.
[Marri 2005b] Marri, L.; Trost, P.; Pupillo, P.; Sparla, F. Reconstitution and properties of the recombinant glyceraldehyde-3-phosphate dehydrogenase/CP12/phosphoribulokinase supramolecular complex of Arabidopsis (2005), Plant Physiol., 139, 1433-1443.
[Runquist 2006] Runquist, J.A.; Miziorko, H.M. Functional contribution of a conserved, mobile loop histidine of phosphoribulokinase (2006), Protein Sci., 15, 837-842.
[Erales 2008] Erales, J.; Avilan, L.; Lebreton, S.; Gontero, B. Exploring CP12 binding proteins revealed aldolase as a new partner for the phosphoribulokinase/glyceraldehyde 3-phosphate dehydrogenase/CP12 complex--purification and kinetic characterization of this enzyme from Chlamydomonas reinhardtii (2008), FEBS J., 275, 1248-1259.
[Maberly 2009] Maberly, S.C.; Courcelle, C.; Groben, R.; Gontero, B. Phylogenetically-based variation in the regulation of the Calvin cycle enzymes, phosphoribulokinase and glyceraldehyde-3-phosphate dehydrogenase, in algae (2009), J. Exp. Bot., 61, 735-745.
[Marri 2009] Marri, L.; Zaffagnini, M.; Collin, V.; Issakidis-Bourguet, E.; Lemaire, S.D.; Pupillo, P.; Sparla, F.; Miginiac-Maslow, M.; Trost, P. Prompt and easy activation by specific thioredoxins of calvin cycle enzymes of Arabidopsis thaliana associated in the GAPDH/CP12/PRK supramolecular complex (2009), Mol. Plant, 2, 259-269.
[Avilan 2012] Avilan, L.; Puppo, C.; Erales, J.; Woudstra, M.; Lebrun, R.; Gontero, B. CP12 residues involved in the formation and regulation of the glyceraldehyde-3-phosphate dehydrogenase-CP12-phosphoribulokinase complex in Chlamydomonas reinhardtii (2012), Mol. Biosyst., 8, 2994-3002.
[Elena Lopez-Calcagno 2017] Elena Lopez-Calcagno, P.; Omar Abuzaid, A.; Lawson, T.; Anne Raines, C. Arabidopsis CP12 mutants have reduced levels of phosphoribulokinase and impaired function of the Calvin-Benson cycle (2017), J. Exp. Bot., 68, 2285-2298 .
[Yu 2020] Yu, A.; Xie, Y.; Pan, X.; Zhang, H.; Cao, P.; Su, X.; Chang, W.; Li, M. Photosynthetic phosphoribulokinase structures enzymatic mechanisms and the redox regulation of the Calvin-Benson-Bassham cycle (2020), Plant Cell, 32, 1556-1573 .
[Gurrieri 2019] Gurrieri, L.; Del Giudice, A.; Demitri, N.; Falini, G.; Pavel, N.V.; Zaffagnini, M.; Polentarutti, M.; Crozet, P.; Marchand, C.H.; Henri, J.; Trost, P.; Lemaire, S.D.; Sparla, F.; Fermani, S. Arabidopsis and Chlamydomonas phosphoribulokinase crystal structures complete the redox structural proteome of the Calvin-Benson cycle (2019), Proc. Natl. Acad. Sci. USA, 116, 8048-8053 .